Organism: Homo sapiens
Source: miRTarBase
Content: experimentally tested microRNA to target interactions; genes are those of the organism named

Weak evidence from HITS-CLIP, PMID 19536157 (4):
HECW2, ZMAT1, KCNQ5, PODXL

Weak evidence from HITS-CLIP, PMID 21572407 (1):
- MFAP5 (microfibril associated protein 5)

Weak evidence from HITS-CLIP, PMID 23313552 (10):
CDK1, CEP135, CHEK1, EFCAB14, ITGB8, MAP1LC3B, MIER3, SEC24A, SNX4, XIAP

Weak evidence from HITS-CLIP, PMID 23706177 (1):
DCAF17

Weak evidence from HITS-CLIP, PMID 23824327 (5):
DSEL, MAK16, NBPF14, PPIL2, TGIF1

Weak evidence from HITS-CLIP, PMID 27418678 (1):
- SMIM21 (small integral membrane protein 21)

Weak evidence from HITS-CLIP, PMID 28735896 (1):
- REG3A (regenerating family member 3 alpha)

Weak evidence from PAR-CLIP, HITS-CLIP, PMID 21572407 (2):
HHIP, ACSL4

Weak evidence from PAR-CLIP, PMID 20371350 (17):
- ACTG1 (actin gamma 1)
- AGO4 (argonaute RISC component 4)
- ARL6IP1 (ARL6 interacting reticulophagy regulator 1)
- C9orf78 (chromosome 9 open reading frame 78)
- FIGNL1 (fidgetin like 1)
- FRS2 (fibroblast growth factor receptor substrate 2)
- HNRNPA0 (heterogeneous nuclear ribonucleoprotein A0)
- IGFBP5 (insulin like growth factor binding protein 5)
- MAP2K1 (mitogen-activated protein kinase kinase 1)
- NCAM2 (neural cell adhesion molecule 2)
- PRC1 (protein regulator of cytokinesis 1)
- RACGAP1 (Rac GTPase activating protein 1)
- RANBP1 (RAN binding protein 1)
- RIF1 (replication timing regulatory factor 1)
- SETD5 (SET domain containing 5)
- YY1 (YY1 transcription factor)
- ZBTB21 (zinc finger and BTB domain containing 21)

Weak evidence from PAR-CLIP, PMID 21572407 (22):
- ACTR6 (actin related protein 6)
- CDK5R1 (cyclin dependent kinase 5 regulatory subunit 1)
- CREBL2 (cAMP responsive element binding protein like 2)
- CSRNP3 (cysteine and serine rich nuclear protein 3)
- DR1 (down-regulator of transcription 1)
- EIF4G2 (eukaryotic translation initiation factor 4 gamma 2)
- FAM107B (family with sequence similarity 107 member B)
- FMC1-LUC7L2 (FMC1-LUC7L2 readthrough)
- GAB2 (GRB2 associated binding protein 2)
- HBP1 (HMG-box transcription factor 1)
- KIF11 (kinesin family member 11)
- LIMS1 (LIM zinc finger domain containing 1)
- LUC7L2 (LUC7 like 2, pre-mRNA splicing factor)
- MOB1A (MOB kinase activator 1A)
- NCOA4 (nuclear receptor coactivator 4)
- PLS3 (plastin 3)
- SNX10 (sorting nexin 10)
- TNFAIP3 (TNF alpha induced protein 3)
- TRAPPC2 (trafficking protein particle complex subunit 2)
- UBE2E1 (ubiquitin conjugating enzyme E2 E1)
- ZFP36L1 (ZFP36 like 1 zinc finger CCCH-type)
- ZIC5 (Zic family zinc finger 5)

Weak evidence from PAR-CLIP, PMID 22012620 (11):
AGPAT5, ERBB3, LEFTY1, LRRC41, MTRNR2L7, PLA2G4D, PPP1R3B, RNF125, SIAH3, SLC18A2, STMP1

Weak evidence from PAR-CLIP, PMID 22100165 (17):
- CEP55 (centrosomal protein 55)
- CFAP65 (cilia and flagella associated protein 65)
- DNAJC10 (DnaJ heat shock protein family (Hsp40) member C10)
- ERI1 (exoribonuclease 1)
- FER (FER tyrosine kinase)
- MTX3 (metaxin 3)
- MYH9 (myosin heavy chain 9)
- NDNF (neuron derived neurotrophic factor)
- NEK7 (NIMA related kinase 7)
- NINJ1 (ninjurin 1)
- OSBP (oxysterol binding protein)
- PIAS2 (protein inhibitor of activated STAT 2)
- ROCK1 (Rho associated coiled-coil containing protein kinase 1)
- RREB1 (ras responsive element binding protein 1)
- SEMA4G (semaphorin 4G)
- ZBTB10 (zinc finger and BTB domain containing 10)
- ZNF548 (zinc finger protein 548)

Weak evidence from PAR-CLIP, PMID 22291592 (1):
AGTPBP1

Weak evidence from PAR-CLIP, PMID 23446348 (15):
NAA25, KHSRP, LZIC, PURG, ZNF12, ABHD13, XRN1, ACER3, NELL2, CAMSAP1, MON1B, NLGN4X, PPIG, SLU7, RCAN3

Weak evidence from PAR-CLIP, PMID 23592263 (16):
- RNF217 (ring finger protein 217)
- GTF2A1 (general transcription factor IIA subunit 1)
- RAB2A (RAB2A, member RAS oncogene family)
- BTG2 (BTG anti-proliferation factor 2)
- TRIB1 (tribbles pseudokinase 1)
- ARHGEF4 (Rho guanine nucleotide exchange factor 4)
- UBE2G1 (ubiquitin conjugating enzyme E2 G1)
- ABL2 (ABL proto-oncogene 2, non-receptor tyrosine kinase)
- ZNF426 (zinc finger protein 426)
- MTFR1 (mitochondrial fission regulator 1)
- MZT1 (mitotic spindle organizing protein 1)
- TMEM245 (transmembrane protein 245)
- SLC36A1 (solute carrier family 36 member 1)
- RETREG3 (reticulophagy regulator family member 3)
- SGK1 (serum/glucocorticoid regulated kinase 1)
- RHOB (ras homolog family member B)

Weak evidence from PAR-CLIP, PMID 24398324 (1):
POM121C

Weak evidence from PAR-CLIP, PMID 26701625 (5):
- RAB5B (RAB5B, member RAS oncogene family)
- IFNLR1 (interferon lambda receptor 1)
- NXPH2 (neurexophilin 2)
- RSPO1 (R-spondin 1)
- STK4 (serine/threonine kinase 4)

Weak evidence from PAR-CLIP, PMID 27292025 (2):
- DCBLD2 (discoidin, CUB and LCCL domain containing 2)
- GFM1 (G elongation factor mitochondrial 1)

microRNA: hsa-miR-6507-5p
